Heparin
Mesocricetus auratus, Comparative Toxicogenomics Database, MeSH D006493

Heparin binds to protein:
- FGF5 (PMID 9771418)
